One subsystem of iRhto1108C (BioModels MODEL2408140001), a genome-scale metabolic model of an unnamed organism: 9 reactions and 11 genes.
The model assigns no subsystems; reactions are grouped by the KEGG pathway of their KEGG reaction, so a group may be only a fragment of its pathway.

reaction | equation | compartment | EC | gene rule | PMID
ATP phosphoribosyltransferase | ATP + H+ + PRPP => diphosphate + 5-phosphoribosyl-ATP | cytoplasm | 2.4.2.17 | HIS1 [rt1520] | -
phosphoribosyl-ATP pyrophosphatase | H2O + 5-phosphoribosyl-ATP => 2 H+ + diphosphate + 1-(5-phosphoribosyl)-5'-AMP | cytoplasm | 3.5.4.19 | HIS4 [rt3278] | -
phosphoribosyl-AMP cyclohydrolase | H2O + 1-(5-phosphoribosyl)-5'-AMP => 1-(5-phospho-D-ribosyl)-5-[(5-phospho-D-ribosylamino)methylideneamino]imidazole-4-carboxamide | cytoplasm | 3.5.4.19 | HIS4 [rt3278] | -
1-(5-phosphoribosyl)-5-[(5-phosphoribosylamino)methylideneamino)imidazole-4-carboxamide isomerase | 1-(5-phospho-D-ribosyl)-5-[(5-phospho-D-ribosylamino)methylideneamino]imidazole-4-carboxamide => 5-[(5-phospho-1-deoxy-D-ribulos-1-ylamino)methylideneamino]-1-(5-phospho-D-ribosyl)imidazole-4-carboxamide | cytoplasm | 5.3.1.16 | HIS6 [rt3242] | -
Imidazole-glycerol-3-phosphate synthase | L-glutamine + 5-[(5-phospho-1-deoxy-D-ribulos-1-ylamino)methylideneamino]-1-(5-phospho-D-ribosyl)imidazole-4-carboxamide => AICAR + D-erythro-1-(imidazol-4-yl)glycerol 3-phosphate + L-glutamate + H+ | cytoplasm | 2.4.2.- | HIS7 [rt0716] | -
imidazoleglycerol-phosphate dehydratase | D-erythro-1-(imidazol-4-yl)glycerol 3-phosphate => H2O + 3-(imidazol-4-yl)-2-oxopropyl dihydrogen phosphate | cytoplasm | 4.2.1.19 | HIS3 [rt0339] | -
histidinol-phosphate transaminase | L-glutamate + 3-(imidazol-4-yl)-2-oxopropyl dihydrogen phosphate => 2-oxoglutarate + L-histidinol phosphate | cytoplasm | 2.6.1.9 | HIS5 [rt4862] | -
histidinol-phosphatase | H2O + L-histidinol phosphate => L-histidinol + phosphate | cytoplasm | 3.1.3.15 | HIS2 [rt1838] | -
hnRNP arginine N-methyltransferase | S-adenosyl-L-methionine + L-histidine => N(pros)-methyl-L-histidine + S-adenosyl-L-homocysteine + H+ | cytoplasm | 2.1.1.- | HMT1 [rt7912] or RMT2 [rt7917] or BUD23 [rt3356] or rt1648 | -

Subsystem: Histidine metabolism